Organism: Pseudomonas paraeruginosa (strain DSM 24068 / PA7) (Pseudomonas aeruginosa (strain PA7))

Sub-pathway: precorrin-2 from uroporphyrinogen III
Step 1 of 1: Siroheme synthase, gene cysG (PSPA7_2597), UniProt A6V4H6, EC 2.1.1.107, 1.3.1.76, 4.99.1.4
  uroporphyrinogen III + 2 S-adenosyl-L-methionine = precorrin-2 + 2 S-adenosyl-L-homocysteine + H(+) [RHEA:32459]
  precorrin-2 + NAD(+) = sirohydrochlorin + NADH + 2 H(+) [RHEA:15613]
  siroheme + 2 H(+) = sirohydrochlorin + Fe(2+) [RHEA:24360]
  Function: Multifunctional enzyme that catalyzes the SAM-dependent methylations of uroporphyrinogen III at position C-2 and C-7 to form precorrin-2 via precorrin-1. Then it catalyzes the NAD-dependent ring dehydrogenation of precorrin-2 to yield sirohydrochlorin. Finally, it catalyzes the ferrochelation of sirohydrochlorin to yield siroheme.
  Evidence for the pathway: by sequence model

Sub-pathway: sirohydrochlorin from precorrin-2
Step 1 of 1: Siroheme synthase, gene cysG (PSPA7_2597), UniProt A6V4H6, EC 2.1.1.107, 1.3.1.76, 4.99.1.4
  uroporphyrinogen III + 2 S-adenosyl-L-methionine = precorrin-2 + 2 S-adenosyl-L-homocysteine + H(+) [RHEA:32459]
  precorrin-2 + NAD(+) = sirohydrochlorin + NADH + 2 H(+) [RHEA:15613]
  siroheme + 2 H(+) = sirohydrochlorin + Fe(2+) [RHEA:24360]
  Function: Multifunctional enzyme that catalyzes the SAM-dependent methylations of uroporphyrinogen III at position C-2 and C-7 to form precorrin-2 via precorrin-1. Then it catalyzes the NAD-dependent ring dehydrogenation of precorrin-2 to yield sirohydrochlorin. Finally, it catalyzes the ferrochelation of sirohydrochlorin to yield siroheme.
  Evidence for the pathway: by sequence model

Sub-pathway: siroheme from sirohydrochlorin
Step 1 of 1: Siroheme synthase, gene cysG (PSPA7_2597), UniProt A6V4H6, EC 2.1.1.107, 1.3.1.76, 4.99.1.4
  uroporphyrinogen III + 2 S-adenosyl-L-methionine = precorrin-2 + 2 S-adenosyl-L-homocysteine + H(+) [RHEA:32459]
  precorrin-2 + NAD(+) = sirohydrochlorin + NADH + 2 H(+) [RHEA:15613]
  siroheme + 2 H(+) = sirohydrochlorin + Fe(2+) [RHEA:24360]
  Function: Multifunctional enzyme that catalyzes the SAM-dependent methylations of uroporphyrinogen III at position C-2 and C-7 to form precorrin-2 via precorrin-1. Then it catalyzes the NAD-dependent ring dehydrogenation of precorrin-2 to yield sirohydrochlorin. Finally, it catalyzes the ferrochelation of sirohydrochlorin to yield siroheme.
  Evidence for the pathway: by sequence model

Pathway: siroheme biosynthesis (porphyrin-containing compound metabolism) in Pseudomonas paraeruginosa (strain DSM 24068 / PA7) (Pseudomonas aeruginosa (strain PA7)).
